Signal activation of human somatostatin receptor subtype-2 by membrane-displayed somatostatin
Membrane-displayed somatostatin activates somatostatin receptor subtype-2 heterologously produced in Saccharomyces cerevisiae. Keisuke Hara, et al. AMB Express. 2012;2:63-63. PMC3558460, F1

Schematic representation of signal activation of human somatostatin receptor subtype-2 by membrane-displayed somatostatin. A. Overview of this study. Membrane-displayed somatostatin (cyclic peptide) activates human somatostatin receptor subtype-2, which is heterologously produced in yeast, and leads to the activation of chimeric Gα proteins, the mitogen-activated protein kinase cascade, and transcription factor Ste12p. Phosphorylated Ste12p induces the overexpression of enhanced green fluorescent protein by binding to a pheromone response element in the FUS1 promoter of pYEX-fet (signal detection plasmid) (Hara et al. ). This expression allows monitoring and quantification of signal transduction by fluorescence. B. Functional domains encoded by the membrane-displayed somatostatin plasmid. After processing by the secretory pathway, the signal sequence and glycosylphosphatidylinositol (GPI) targeting sequence are cleaved, and the somatostatin sequence, with a free N-terminus is displayed on the plasma membrane by GPI covalently linked to the C-terminus. C. Amino-acid sequence of membrane-displayed somatostatin without FLAG tag.

Candidate Homo sapiens genes, from OCR of the figure and alias matching: SSTR2, GPI, ACY1
